EC 4.5.1.4: L-2-amino-4-chloropent-4-enoate dehydrochlorinase

Reaction catalysed:
- L-2-amino-4-chloropent-4-enoate + H2O = 2-oxopent-4-enoate + chloride + NH4(+) + H(+)
Class: Lyases (EC 4.-.-.-) > Carbon-halide lyases (EC 4.5.-.-) > Carbon-halide lyases (EC 4.5.1.-)
Rhea reactions: L-2-amino-4-chloropent-4-enoate + H2O = 2-oxopent-4-enoate + chloride + NH4(+) + H(+) (RHEA:11620)
